Jakmip1 (MGI:MGI:1923321)
Organism: Mus musculus
Type: Gene Ontology causal activity model

Annotated activities:
- Jakmip1 has GABA receptor binding [PMID 14718537]
- Jakmip1 has RNA binding [PMID 14718537]
- Jakmip1 has kinesin binding; input Klc1 [PMID 17532644]
Other statements:
- Jakmip1 (located in membrane (part of neuron)) [PMID 14718537]
- Jakmip1 (located in microtubule cytoskeleton) [GO_REF:0000008]
- Jakmip1 (part of ribonucleoprotein complex (part of neuron)) [PMID 14718537]